Lpin1: innate immunity interactions
Curated in InnateDB. Organism: Mus musculus.

Lpin1 interacts with Nfatc4 (physical association). anti tag coimmunoprecipitation, fibroblast, embryonic fibroblast cell line, PMID 20392859
Lpin1 interacts with Ppara (physical association). anti tag coimmunoprecipitation, fibroblast, kidney cell line, PMID 20392859
NFATC2 interacts with Lpin1 (physical association). anti tag coimmunoprecipitation, fibroblast, kidney cell line, PMID 20392859
NFATC4 interacts with Lpin1 (physical association). anti tag coimmunoprecipitation, fibroblast, kidney cell line, PMID 20392859